A KEGG module

Reaction steps
Step 1: L-Phenylalanine => trans-Cinnamate. L-Phenylalanine <=> trans-Cinnamate + Ammonia (R00697, EC 4.3.1.24, 4.3.1.25); catalysed by phenylalanine ammonia-lyase (PAL, K10775). Genes: Arabidopsis PAL1, PAL4, PAL2, PAL3.
Step 2: trans-Cinnamate => 4-Coumarate. trans-Cinnamate + [Reduced NADPH---hemoprotein reductase] + Oxygen <=> 4-Coumarate + [Oxidized NADPH---hemoprotein reductase] + H2O (R02253, EC 1.14.14.91); catalysed by trans-cinnamate 4-monooxygenase (CYP73A, K00487). Genes: Arabidopsis C4H.
Step 3: 4-Coumarate => p-Coumaroyl-CoA. ATP + 4-Coumarate + CoA <=> AMP + Diphosphate + p-Coumaroyl-CoA (R01616, EC 6.2.1.12); catalysed by 4-coumarate--CoA ligase (K01904). Genes: Arabidopsis 4CL1, ACOS5, 4CL3, 4CL5, 4CL2, AT4G05160, AT4G19010, AT5G63380.
Step 4: p-Coumaroyl-CoA => Naringenin chalcone. p-Coumaroyl-CoA + 3 Malonyl-CoA <=> Naringenin chalcone + 4 CoA + 3 CO2 (R01613, EC 2.3.1.74); catalysed by chalcone synthase (CHS, K00660). Genes: Arabidopsis TT4.
Step 5: Naringenin chalcone => Naringenin. Naringenin <=> Naringenin chalcone (R02446, EC 5.5.1.6); catalysed by chalcone isomerase (K01859). Genes: Arabidopsis TT5, CHIL, AT5G66220.

Required orthologs, block by block
Step 1: phenylalanine ammonia-lyase (PAL, K10775)
Step 2: trans-cinnamate 4-monooxygenase (CYP73A, K00487)
Step 3: 4-coumarate--CoA ligase (K01904)
Step 4: chalcone synthase (CHS, K00660)
Step 5: chalcone isomerase (K01859)

Logical definition
K10775 K00487 K01904 K00660 K01859

Organisms with the complete set
* 169 genomes: Plants 168, Other 1
* Including Arabidopsis thaliana (thale cress)

The module described above: Flavanone biosynthesis, phenylalanine => naringenin
KEGG module M00137
Class: Pathway modules > Biosynthesis of other secondary metabolites > Biosynthesis of phytochemical compounds

Pathways
* Phenylpropanoid biosynthesis (map00940)
* Flavonoid biosynthesis (map00941)
* Metabolic pathways (map01100)
* Biosynthesis of secondary metabolites (map01110)
